L-tryptophan biosynthesis in Haloarcula marismortui (strain ATCC 43049 / DSM 3752 / JCM 8966 / VKM B-1809) (Halobacterium marismortui)

Class: Amino-acid biosynthesis

Sub-pathway: L-tryptophan from chorismate
Step 1 of 5: Anthranilate synthase component 1 1, gene trpE1 (rrnAC0709), UniProt Q5V448, EC 4.1.3.27
  chorismate + L-glutamine = anthranilate + pyruvate + L-glutamate + H(+) [RHEA:21732]
  Cofactors: Mg(2+)
Step 1 of 5: Anthranilate synthase component 1 2, gene trpE2 (rrnAC1518), UniProt Q5V213, EC 4.1.3.27
  chorismate + L-glutamine = anthranilate + pyruvate + L-glutamate + H(+) [RHEA:21732]
  Cofactors: Mg(2+)
Step 1 of 5: Anthranilate synthase component 1 3, gene trpE3 (pNG7327), UniProt Q5V631, EC 4.1.3.27
  chorismate + L-glutamine = anthranilate + pyruvate + L-glutamate + H(+) [RHEA:21732]
  Cofactors: Mg(2+)
Step 1 of 5: Anthranilate synthase component II, gene trpG1 (rrnAC1517), UniProt Q5V214, EC 4.1.3.27
  chorismate + L-glutamine = anthranilate + pyruvate + L-glutamate + H(+) [RHEA:21732]
Step 1 of 5: Anthranilate synthase component II, gene trpG2 (pNG7325), UniProt Q5V632, EC 4.1.3.27
  chorismate + L-glutamine = anthranilate + pyruvate + L-glutamate + H(+) [RHEA:21732]
Step 2 of 5: Anthranilate phosphoribosyltransferase, gene trpD (rrnAC1520), UniProt Q5V211, EC 2.4.2.18
  N-(5-phospho-beta-D-ribosyl)anthranilate + diphosphate = 5-phospho-alpha-D-ribose 1-diphosphate + anthranilate [RHEA:11768]
  Cofactors: Mg(2+)
  Function: Catalyzes the transfer of the phosphoribosyl group of 5-phosphorylribose-1-pyrophosphate (PRPP) to anthranilate to yield N-(5'-phosphoribosyl)-anthranilate (PRA).
  Evidence for the pathway: by sequence model
Step 3 of 5: N-(5'-phosphoribosyl)anthranilate isomerase, gene trpF (rrnAC1519), UniProt Q5V212, EC 5.3.1.24
  N-(5-phospho-beta-D-ribosyl)anthranilate = 1-(2-carboxyphenylamino)-1-deoxy-D-ribulose 5-phosphate [RHEA:21540]
  Evidence for the pathway: by sequence model
Step 4 of 5: Indole-3-glycerol phosphate synthase, gene trpC (rrnAC1886), UniProt Q5V138, EC 4.1.1.48
  1-(2-carboxyphenylamino)-1-deoxy-D-ribulose 5-phosphate + H(+) = (1S,2R)-1-C-(indol-3-yl)glycerol 3-phosphate + CO2 + H2O [RHEA:23476]
  Evidence for the pathway: by sequence model
Step 5 of 5: Tryptophan synthase alpha chain, gene trpA (rrnAC1884), UniProt Q5V140, EC 4.2.1.20
  (1S,2R)-1-C-(indol-3-yl)glycerol 3-phosphate + L-serine = D-glyceraldehyde 3-phosphate + L-tryptophan + H2O [RHEA:10532]
  Function: The alpha subunit is responsible for the aldol cleavage of indoleglycerol phosphate to indole and glyceraldehyde 3-phosphate.
  Evidence for the pathway: by sequence model
